Transcription factor: Taf9 (TATA-box binding protein associated factor 9)
Species: Mus musculus
Database: TRRUST v2
Content: regulatory links found by sentence-based text mining and checked by hand

Activated targets (1):
- Trp53 (transformation related protein 53): PMID 11278372
